Pathway figure: Exosome Secretion and Epithelial-Mesenchymal Transition in Ovarian Cancer Are Regulated by Phospholipase D
Paper: Exosome Secretion and Epithelial-Mesenchymal Transition in Ovarian Cancer Are Regulated by Phospholipase D. Hadil Onallah, et al. Int J Mol Sci. 2022 Nov;23(21):13286. PMC9658871, F8
Possible Homo sapiens genes, matched automatically to the figure's text: PLD1, PLD2, POSTN, VIM, FN1

Caption: Suggested model for PLD signaling pathway.
